Relations of Homo sapiens PCOLCE2 in Comparative Toxicogenomics Database, through Pathway Commons
Gene-to-gene relations here were derived automatically, often by joining two papers through a shared chemical. They need not mean that one gene acts on the other.

PCOLCE2 has its expression controlled by EGF [PMID 24758408]; NOG [PMID 27188386]; TGFB1 [PMID 30165855].
PCOLCE2 is affected by 17beta-estradiol [PMID 19619570, 24758408, 30165855, 31614463, 32145629]; 2,2',4,4'-Tetrabromodiphenyl ether [PMID 23146750]; 2,3,7,8-tetrachlorodibenzodioxine [PMID 19619570, 19770486, 20106945, 21632981, 26238291, 32109520 and 1 more]; 3-methylcholanthrene [PMID 20348232]; Aflatoxin B2 alpha [PMID 30157460]; Arsenic Trioxide [PMID 26705709]; CGP 52608 [PMID 28238834]; Lactic Acid [PMID 30851411]; N(alpha)-methyl-L-tryptophan [PMID 31054353]; aflatoxin B1 [PMID 27153756, 30157460]; all-trans-retinoic acid [PMID 23724009]; aristolochic acid A [PMID 33212167]; atrazine [PMID 22378314, 25929836]; avobenzone [PMID 31016361]; benzo[a]pyrene [PMID 19770486, 22300585, 26238291, 30157460, 34015484]; copper(II) sulfate [PMID 19549813]; cyclosporin A [PMID 25562108, 34681664]; dorsomorphin [PMID 27188386]; folic acid [PMID 17320366]; panobinostat [PMID 26272509, 27188386]; paracetamol [PMID 21420995, 33387578]; phenylmercury acetate [PMID 26272509, 27188386]; pioglitazone [PMID 30031879]; potassium chromate [PMID 22714537]; quercetin [PMID 21632981].
PCOLCE2 is affected by quinolin-8-ol [PMID 21632981]; silicon dioxide [PMID 25351596]; sodium arsenite [PMID 34032870]; sunitinib [PMID 31533062]; temozolomide [PMID 31758290]; tert-butyl hydroperoxide [PMID 15336504]; trichostatin A [PMID 24935251, 26272509, 27188386]; triclosan [PMID 34681664]; tunicamycin [PMID 22378314]; valproic acid [PMID 24935251, 25979313, 29154799]; vorinostat [PMID 26272509, 27188386]; zoledronic acid [PMID 24714768].
PCOLCE2 is in a complex with AHR; RORA.